SS18L2
Organism: Homo sapiens
Identifier: Q9UHA2
Protein name: SS18-like protein 2

Regulation collected from pathway and interaction resources:
- Binding partners, no direction known: YY1AP1 [HINT, HuRI, IntAct; PMID 33961781, 35016035, 32296183]

Intercellular roles and location: intracellular